Automatic matches of the figure's words to Homo sapiens gene names (unchecked): LRP6, LRP5, CAT

Caption: Mechanisms involved in osteocyte mechanotransduction. The Wnt/β-catenin pathway initiates with binding of Wnt to the complex made up of frizzled and lipoprotein receptor 5/6 (LRP5/6) co-receptors which leads to a cascade of events including the eventual phosphorylation of GSK-3β (). β-catenin accumulates and is translocated to the nucleus; here, it forms a complex with the T cell factor/lymphoid enhancer factor (TCF/LEF) family of transcription factors to mediate expression of key genes associated with bone cell function (; ). In osteocytes, the α5β1 integrin interacts with gap junction gene, Cx43, to control opening of Cx43 hemichannels (Cx43 HC) activated by fluid flow. Osteocytes perceive mechanical load at αVβ3 integrin attachment locations (). Via release of PGE2, shear stress triggers Akt and cAMP/PKA signaling, which together inactivate GSK-3. This results in further build-up of nuclear β-catenin (). In effect, osteocytic gene expression is altered, mediating osteoblast and osteoclast activity.
Paper: Bisphosphonate-related osteonecrosis of the jaw: a mechanobiology perspective. Estee L. George, et al. Bone Rep. 2018 Jun;8:104-109. PMC6020112, Fig. 2
Pathway figure: Mechanisms involved in osteocyte mechanotransduction
